MNXR143008: Hepta-acylated core oligosaccharide lipid A (E. coli) exchange

Reaction: hepta-acylated core oligosaccharide lipid A [side 1] = hepta-acylated core oligosaccharide lipid A [side 2]
Mass and charge balanced. Transport between compartments.

The same reaction in each source database:
- BiGG EX_hacolipa_e (Hepta-acylated core oligosaccharide lipid A (E. coli) exchange): Hepta-acylated core oligosaccharide lipid A (E. coli) [model boundary] = Hepta-acylated core oligosaccharide lipid A (E. coli) [extracellular]
